ModelSEED biochemistry: EC 2.4.2 (part 1 of 2)

189 reactions.

Phosphate + Xanthosine <=> XAN + Ribose 1-phosphate
  Xanthosine:orthophosphate ribosyltransferase, rxn01649; EC 2.4.2.-, 2.4.2.1; dG'0 2.6 +/- 0.0 kcal/mol (openTECR); KEGG R02297; MetaCyc XANTHOSINEPHOSPHORY-RXN; BiGG PNP1_9, PUNP7; Rhea 27638, 27639, 27640, 27641; also called purine-nucleoside phosphorylase (Xanthosine); purine-nucleosidephosphorylase-Xanthosine; xanthosine phosphorylase
L-Glutamine + phosphoribulosylformimino-AICAR-phosphate => L-Glutamate + D-erythro-imidazol-glycerol-phosphate + AICAR
  R04558, rxn03135; EC 2.4.2.-, 4.1.3.-, 4.3.2.10; KEGG R04558; MetaCyc GLUTAMIDOTRANS-RXN; BiGG IG3PS; Rhea 24793, 24794, 24795, 24796; also called Imidazole glycerol phosphate synthase amidotransferase subunit (EC 2.4.2.-); Imidazole glycerol phosphate synthase cyclase subunit (EC 4.1.3.-); Imidazole-glycerol-3-phosphate synthase; amidotransferase; not balanced as written (MI:-:-2/H:1|CI:1)
Undecaprenylphosphate + UDP-L-Ara4FN <=> UDP + Undecaprenyl phosphate alpha-L-Ara4FN
  UDP-4-deoxy-4-formamido-L-arabinose:undecaprenyl-phosphate 4-deoxy-4-formamido-L-arabinosyltransferase, rxn07476; EC 2.4.2.-, 2.7.8.30; KEGG R07661; MetaCyc RXN0-3521; also called Ara4FN transferase; UDP-4-amino-4-deoxy-alpha-L-arabinose:ditrans,octacis-undecaprenyl phosphate 4-amino-4-deoxy-alpha-L-arabinosyltransferase; UDP-4-amino-4-deoxy-alpha-L-arabinose:ditrans,polycis-undecaprenyl phosphate 4-amino-4-deoxy-alpha-L-arabinosyltransferase; polymyxin resistance protein PmrF
PRPP + Neamine <=> PPi + 5''-Phosphoribostamycin
  5-phospho-alpha-D-ribose 1-diphosphate:neamine phosphoribosyltransferase, rxn15852; EC 2.4.2.-, 2.4.2.49; dG'0 -3.7 +/- 0.6 kcal/mol (eQuilibrator); KEGG R08898; MetaCyc RXN-13203; Rhea 34043, 34044, 34045, 34046; also called 5''-phosphoribostamycin:diphosphate phospho-alpha-D-ribosyltransferase; neamine phosphoribosyltransferase
L-Glutamine + phosphoribulosylformimino-AICAR-phosphate => L-Glutamate + D-erythro-imidazol-glycerol-phosphate + AICAR
  GLUTAMIDOTRANS-RXN.d, rxn19830; EC 2.4.2.-, 4.1.3.-, 4.3.2.10; KEGG R04558; MetaCyc GLUTAMIDOTRANS-RXN; BiGG IG3PS; Rhea 24793, 24794, 24795, 24796; also called Imidazole glycerol phosphate synthase amidotransferase subunit (EC 2.4.2.-); Imidazole glycerol phosphate synthase cyclase subunit (EC 4.1.3.-); Imidazole-glycerol-3-phosphate synthase; amidotransferase; not balanced as written (MI:-:2/H:-1|CI:-1); obsolete duplicate of rxn03135
PRPP + 7,8-H2pterin-6-ylmethyl-l-(4-aminophenyl)-1-deoxy-D-ribitol <=> PPi + 7,8-H2pterin-6-ylmethyl-l-(4-aminophenyl)-1-deoxy-5-[1-alpha -D- ribofuranosyl 5-phosphate]-D-ribitol
  RXN-10012.c, rxn20803; EC 2.4.2.-; dG'0 -8.1 +/- 0.6 kcal/mol (eQuilibrator); MetaCyc RXN-10012
H+ + PRPP + Decaprenol phosphate <=> PPi + decaprenylphosphoryl-beta-D-5-phosphoribose
  RXN-11078.c, rxn21378; EC 2.4.2.-, 2.4.2.45; KEGG R10095; MetaCyc RXN-11078; Rhea 34067, 34068, 34069, 34070; also called trans,octacis-decaprenylphospho-beta-D-ribofuranose 5-phosphate:diphosphate phospho-alpha-D-ribosyltransferase
H+ + PRPP + Decaprenol phosphate <=> PPi + decaprenylphosphoryl-beta-D-5-phosphoribose
  RXN-11078.p, rxn21379; EC 2.4.2.-, 2.4.2.45; KEGG R10095; MetaCyc RXN-11078; Rhea 34067, 34068, 34069, 34070; also called trans,octacis-decaprenylphospho-beta-D-ribofuranose 5-phosphate:diphosphate phospho-alpha-D-ribosyltransferase; obsolete duplicate of rxn21378
7-Cyano-7-deazaguanine + Guanine15-in-tRNA-with-GUN-anticodon <=> Guanine + tRNA-PreQ0
  tRNA-guanine transglycosylase, rxn22465; EC 2.4.2.-, 2.4.2.48; MetaCyc RXN-12144
PPi + 5-phospho-alpha-D-ribose-1-preQ0 <=> PRPP + 7-Cyano-7-deazaguanine
  RXN-12150.c, rxn22468; EC 2.4.2.-; dG'0 6.6 +/- 0.6 kcal/mol (eQuilibrator); MetaCyc RXN-12150
H+ + PRPP + Paromamine <=> PPi + 5''-phosphoribosylparomamine
  paromamine phosphoribosyltransferase, rxn23466; EC 2.4.2.-; MetaCyc RXN-13207
UDP-xylose + Paromamine <=> UDP + H+ + Gentamicin A2
  paromamine D-xylosyltransferase, rxn23486; EC 2.4.2.-; dG'0 -2.3 +/- 0.5 kcal/mol (eQuilibrator); MetaCyc RXN-13232; also called gentamycin A2 synthase
H+ + PRPP + ABEE => CO2 + PPi + 4-(beta-D-ribofuranosyl)aminobenzene-5'-phosphate
  beta-ribofuranosylaminobenzene-5'-phosphate synthase, rxn24636; EC 2.4.2.-, 2.4.2.54; KEGG R10337; MetaCyc RXN-22578, RXN-8124; Rhea 35815, 35816, 35817, 35818; also called 5-phospho-alpha-D-ribose 1-diphosphate:4-aminobenzoate 5-phospho-beta-D-ribofuranosyltransferase (decarboxylating); beta-RFAP synthase
Galactinol + Melibiose <=> L-Inositol + Manninotriose
  RXN-8433.c, rxn24920; EC 2.4.2.-; MetaCyc RXN-8433
H+ + Niacin + D-ribulose-1-P <=> Phosphate + Nicotinate D-ribonucleoside
  RXN-8442.c, rxn24928; EC 2.4.2.-; MetaCyc RXN-8442
1-4-beta-Xylan + UDP-L-ARABINOSE <=> UDP + Arabinoxylan
  RXN-9093.c, rxn25365; EC 2.4.2.-; MetaCyc RXN-9093; not balanced as written (MI:C:10/H:15/O:8|CI:-1)
Galactinol + Melibiose <=> L-Inositol + Manninotriose
  RXN-8433, rxn31907; EC 2.4.2.-; MetaCyc RXN-8433; obsolete duplicate of rxn24920
Phosphate + Xanthosine <=> XAN + Ribose 1-phosphate
  Xanthosine:orthophosphate ribosyltransferase, rxn33382; EC 2.4.2.-, 2.4.2.1; dG'0 2.6 +/- 0.0 kcal/mol (openTECR); KEGG R02297; MetaCyc XANTHOSINEPHOSPHORY-RXN; BiGG PNP1_9, PUNP7; Rhea 27638, 27639, 27640, 27641; also called purine-nucleoside phosphorylase (Xanthosine); purine-nucleosidephosphorylase-Xanthosine; xanthosine phosphorylase; obsolete duplicate of rxn01649
Glutamine + phosphoribulosylformimino-AICAR-phosphate => H2O + L-Glutamate + imidazole acetol-phosphate + AICAR
  Imidazole Glycerol Phosphate Synthase, rxn33998; EC 2.4.2.-, 4.2.1.19
Pyridoxal phosphate + L-Glutamate => L-Glutamine + Glycerone-phosphate + D-Ribulose5-phosphate
  RXNBWI-10.c, rxn38690; EC 2.4.2.-; not balanced as written (MI:H:-8/O:-7/P:-1|CI:1)
UDP-xylose + Cyanidin 3-O-(6-O-p-coumaroyl)glucoside <=> UDP + 2 H+ + cyanidin 3-O-[2"-O-xylosyl) 6"-O-(p-coumaroyl) glucoside
  unnamed reaction, rxn41346; EC 2.4.2.-; dG'0 -12.4 +/- 0.5 kcal/mol (eQuilibrator); MetaCyc RXN-15328
UDP-xylose + Rbo5P-Rbo5P-GalNAc-GlucNAc-Man6P-R <=> UDP + H+
  unnamed reaction, rxn42323; EC 2.4.2.v; MetaCyc RXN-19402; not balanced as written (MI:C:-40/H:-68/N:-3/O:-38/P:-3/R:-3|CI:3)
Phosphate + Adenosine <=> Adenine + Ribose 1-phosphate
  Adenosine:phosphate alpha-D-ribosyltransferase, rxn01138; EC 2.4.2.1; dG'0 1.7 +/- 0.9 kcal/mol (openTECR); KEGG R01561; MetaCyc ADENPHOSPHOR-RXN; BiGG PNP1_10, PNP1_7, PUNP1, PUNP1m, U103; Rhea 27642, 27643, 27644, 27645; also called Adenosine:orthophosphate ribosyltransferase; Purine nucleoside phosphorylase; adenosine phosphorylase; purine-nucleoside phosphorylase (Adenosine)
Phosphate + Inosine <=> HYXN + Ribose 1-phosphate
  inosine:phosphate alpha-D-ribosyltransferase, rxn01358; EC 2.4.2.1, 2.4.2.15; dG'0 2.3 +/- 0.3 kcal/mol (openTECR); KEGG R01863; MetaCyc INOPHOSPHOR-RXN; BiGG PNP1_6, PUNP5; Rhea 27646, 27647, 27648, 27649; also called inosine phosphorylase; inosine:orthophosphate ribosyltransferase; purine-nucleoside phosphorylase (Inosine); purine-nucleosidephosphorylase-Inosine
Phosphate + Deoxyguanosine <=> Guanine + deoxyribose-1-phosphate
  Deoxyguanosine:orthophosphate ribosyltransferase, rxn01446; EC 2.4.2.1, 2.4.2.4; KEGG R01969; MetaCyc DEOXYGUANPHOSPHOR-RXN; BiGG PNP1_5, PUNP4; Rhea 27738, 27739, 27740, 27741; also called purine-nucleoside phosphorylase (Deoxyguanosine); purine-nucleosidephosphorylase-Deoxyguanosine
Phosphate + Guanosine <=> Guanine + Ribose 1-phosphate
  guanosine:phosphate alpha-D-ribosyltransferase, rxn01548; EC 2.4.2.1, 2.4.2.15; dG'0 2.7 +/- 0.3 kcal/mol (openTECR); KEGG R02147; MetaCyc GUANPHOSPHOR-RXN, RXN0-5199; BiGG PNP1_11, PNP1_8, PUNP3, PUNP3m, U104; Rhea 13233, 13234, 13235, 13236; also called Purine nucleoside phosphorylase; guanosine phosphorylase; guanosine:orthophosphate ribosyltransferase; purine-nucleoside phosphorylase (Guanosine)
Phosphate + N-Ribosylnicotinamide <=> H+ + Nicotinamide + Ribose 1-phosphate
  N-Ribosylnicotinamide:orthophosphate ribosyltransferase, rxn01646; EC 2.4.2.1; dG'0 -4.7 +/- 0.0 kcal/mol (openTECR); KEGG R02294; MetaCyc RXN0-7092; BiGG PNP, RIOR; also called purine-nucleoside phosphorylase
Phosphate + Nicotinate D-ribonucleoside <=> H+ + Niacin + Ribose 1-phosphate
  Nicotinate D-ribonucleoside:orthophosphate ribosyltransferase, rxn01647; EC 2.4.2.1; KEGG R02295
Phosphate + Nebularine <=> Purine + Ribose 1-phosphate
  purine-nucleoside:phosphate ribosyltransferase, rxn01684; EC 2.4.2.1; dG'0 3.1 +/- 0.6 kcal/mol (eQuilibrator); KEGG R08368; BiGG PUNP8; also called Purine nucleoside:orthophosphate ribosyltransferase; purine-nucleoside phosphorylase (nebularine)
Phosphate + Deoxyuridine <=> Uracil + deoxyribose-1-phosphate
  deoxyuridine:orthophosphate 2-deoxy-D-ribosyltransferase, rxn01799; EC 2.4.2.1, 2.4.2.23, 2.4.2.3, 2.4.2.4; dG'0 -2.1 +/- 0.7 kcal/mol (eQuilibrator); KEGG R02484; MetaCyc DEOXYURIDINE-PHOSPHORYLASE-RXN, URA-PHOSPH-RXN; BiGG DURIPP, PNP1_1; Rhea 22824, 22825, 22826, 22827; also called 2'-deoxyuridine:phosphate 2-deoxy-alpha-D-ribosyltransferase; deoxyuridine phosphorylase; deoxyuridine:orthophosphate ribosyltransferase; deoxyuridinephosphorylase
Phosphate + Deoxyadenosine <=> Adenine + deoxyribose-1-phosphate
  Deoxyadenosine:orthophosphate ribosyltransferase, rxn01859; EC 2.4.2.1; dG'0 2.2 +/- 1.9 kcal/mol (dGPredictor); KEGG R02557; MetaCyc DEOXYADENPHOSPHOR-RXN; BiGG PNP1_4, PUNP2; Rhea 27742, 27743, 27744, 27745; also called purine-nucleoside phosphorylase (Deoxyadenosine); purine-nucleosidephosphorylase-Deoxyadenosine
Phosphate + Deoxyinosine <=> HYXN + deoxyribose-1-phosphate
  Deoxyinosine:orthophosphate ribosyltransferase, rxn01985; EC 2.4.2.1, 2.4.2.4; dG'0 2.3 +/- 0.1 kcal/mol (openTECR); KEGG R02748; MetaCyc DEOXYINOPHOSPHOR-RXN; BiGG PNP1_3, PUNP6; Rhea 27750, 27751, 27752, 27753; also called purine-nucleoside phosphorylase (Deoxyinosine); purine-nucleosidephosphorylase-Deoxyinosine
Phosphate + Deoxyadenosine <=> Adenine + DEOXY-RIBOSE-1P
  DEOXYADENPHOSPHOR-RXN.c, rxn19453; EC 2.4.2.1; dG'0 4.6 +/- 0.7 kcal/mol (eQuilibrator); MetaCyc DEOXYADENPHOSPHOR-RXN
Phosphate + Deoxyguanosine <=> Guanine + DEOXY-RIBOSE-1P
  DEOXYGUANPHOSPHOR-RXN.c, rxn19455; EC 2.4.2.1; MetaCyc DEOXYGUANPHOSPHOR-RXN; also called Deoxyguanosine:orthophosphate ribosyltransferase
Phosphate + Deoxyinosine <=> HYXN + DEOXY-RIBOSE-1P
  DEOXYINOPHOSPHOR-RXN.c, rxn19457; EC 2.4.2.1; dG'0 2.3 +/- 0.1 kcal/mol (openTECR); MetaCyc DEOXYINOPHOSPHOR-RXN; also called Deoxyinosine:orthophosphate ribosyltransferase
Phosphate + Purine-Ribonucleosides <=> H+ + Ribose 1-phosphate + Purine-Bases
  purine-nucleoside phosphorylase, rxn20597; EC 2.4.2.1; MetaCyc PNP-RXN; also called PNPase; PUNPI; PUNPII; inosine phosphorylase; not balanced as written (CI:1)
Phosphate + 5-Deoxy-5-chloroadenosine <=> Adenine + 5'-CIRP
  chloro-purine nucleoside phosphorylase, rxn22072; EC 2.4.2.1; MetaCyc RXN-11715
Phosphate + 5'-Deoxy-5'-fluoroadenosine <=> Adenine + 5-fluoro-5-deoxy-D-ribose-1-phosphate
  5'-deoxy-5'-fluoroadenosine phosphorylase, rxn22093; EC 2.4.2.1; dG'0 2.0 +/- 1.6 kcal/mol (dGPredictor); MetaCyc RXN-11743
Arsenate + Purine-Ribonucleosides <=> H+ + Purine-Bases + ribose-1-arsenate
  RXN-7001.c, rxn24218; EC 2.4.2.1; MetaCyc RXN-7001; not balanced as written (CI:1)
Phosphate + Adenosine <=> Adenine + Ribose 1-phosphate
  Purine nucleoside phosphorylase, rxn30188; EC 2.4.2.1; dG'0 1.7 +/- 0.9 kcal/mol (openTECR); KEGG R01561; MetaCyc ADENPHOSPHOR-RXN; BiGG PNP1_10, PNP1_7, PUNP1, PUNP1m, U103; Rhea 27642, 27643, 27644, 27645; also called Adenosine:orthophosphate ribosyltransferase; Adenosine:phosphate alpha-D-ribosyltransferase; adenosine phosphorylase; purine-nucleoside phosphorylase (Adenosine); obsolete duplicate of rxn01138
Phosphate + Guanosine <=> Guanine + Ribose 1-phosphate
  Purine nucleoside phosphorylase, rxn30189; EC 2.4.2.1, 2.4.2.15; dG'0 2.7 +/- 0.3 kcal/mol (openTECR); KEGG R02147; MetaCyc GUANPHOSPHOR-RXN, RXN0-5199; BiGG PNP1_11, PNP1_8, PUNP3, PUNP3m, U104; Rhea 13233, 13234, 13235, 13236; also called guanosine phosphorylase; guanosine:orthophosphate ribosyltransferase; guanosine:phosphate alpha-D-ribosyltransferase; purine-nucleoside phosphorylase (Guanosine); obsolete duplicate of rxn01548
Phosphate + Deoxyinosine <=> HYXN + DEOXY-RIBOSE-1P
  Deoxyinosine:orthophosphate ribosyltransferase, rxn32501; EC 2.4.2.1; dG'0 2.3 +/- 0.1 kcal/mol (openTECR); MetaCyc DEOXYINOPHOSPHOR-RXN; obsolete duplicate of rxn19457, rxn32504
Phosphate + Deoxyinosine <=> HYXN + DEOXY-RIBOSE-1P
  Deoxyinosine:orthophosphate ribosyltransferase, rxn32504; EC 2.4.2.1; dG'0 2.3 +/- 0.1 kcal/mol (openTECR); MetaCyc DEOXYINOPHOSPHOR-RXN; obsolete duplicate of rxn19457, rxn32501
Phosphate + Deoxyguanosine <=> Guanine + DEOXY-RIBOSE-1P
  Deoxyguanosine:orthophosphate ribosyltransferase, rxn32586; EC 2.4.2.1; MetaCyc DEOXYGUANPHOSPHOR-RXN; obsolete duplicate of rxn19455, rxn32611
Phosphate + Deoxyguanosine <=> Guanine + DEOXY-RIBOSE-1P
  Deoxyguanosine:orthophosphate ribosyltransferase, rxn32611; EC 2.4.2.1; MetaCyc DEOXYGUANPHOSPHOR-RXN; obsolete duplicate of rxn19455, rxn32586
Phosphate + Deoxynucleoside <=> H+ + deoxyribose-1-phosphate + Purine-Bases
  unnamed reaction, rxn41819; EC 2.4.2.1; MetaCyc RXN-14029; not balanced as written (CI:1)
Phosphate + Thymidine <=> Thymine + deoxyribose-1-phosphate
  thymidine:phosphate deoxy-alpha-D-ribosyltransferase, rxn01146; EC 2.4.2.2, 2.4.2.4; KEGG R01570; MetaCyc THYM-PHOSPH-RXN; BiGG PNP1_2, TMDPP; Rhea 16037, 16038, 16039, 16040; also called Thymidine:orthophosphate deoxyribosyltransferase; thymidine phosphorylase
Phosphate + Uridine <=> Uracil + Ribose 1-phosphate
  Uridine:phosphate alpha-D-ribosyltransferase, rxn01366; EC 2.4.2.2, 2.4.2.3; dG'0 0.5 +/- 0.9 kcal/mol (openTECR); KEGG R01876; MetaCyc URPHOS-RXN; BiGG PYNP2, PYNP2r, U22; Rhea 24388, 24389, 24390, 24391; also called UPH; UPase; UrdPase; Uridine:orthophosphate ribosyltransferase
Phosphate + Cytidine <=> Cytosine + Ribose 1-phosphate
  Cytidine:orthophosphate alpha-D-ribosyltransferase, rxn01648; EC 2.4.2.2; dG'0 1.5 +/- 0.6 kcal/mol (eQuilibrator); KEGG R02296; MetaCyc RXN-22505; BiGG PYNP1, PYNP1r; Rhea 52540, 52541, 52542, 52543; also called pyrimidine-nucleoside phosphorylase (cytosine)
Phosphate + N-D-Ribosylpyrimidine <=> H+ + Pyrimidine + Ribose 1-phosphate
  Pyrimidine-nucleoside:orthophosphate alpha-D-ribosyltransferase, rxn01650; EC 2.4.2.2; KEGG R02298
Phosphate + Pyrimidine-Nucleosides <=> Ribose 1-phosphate + Pyrimidine-Bases
  Py-NPase, rxn20642; EC 2.4.2.2; MetaCyc PYRIMIDINE-NUCLEOSIDE-PHOSPHORYLASE-RXN; also called pyrimidine-nucleoside phosphorylase; pyrimidine-nucleoside:phosphate alpha-D-ribosyltransferase; not balanced as written (MI:O:1/R:-1)
Ribose 1-phosphate + 5-FU <=> Phosphate + 5-Fluorouridine
  5-fluorouridine:phosphate alpha-D-ribosyltransferase, rxn11757; EC 2.4.2.3; dG'0 -1.9 +/- 0.7 kcal/mol (eQuilibrator); KEGG R08229
Phosphate + Doxifluridine <=> 5-FU + 5-Deoxyribose-1-phosphate
  5'-deoxy-5-fluorouridine:phosphate deoxy-alpha-D-ribosyltransferase, rxn11750; EC 2.4.2.4; dG'0 0.8 +/- 0.5 kcal/mol (eQuilibrator); KEGG R08222
deoxyribose-1-phosphate + 5-FU <=> Phosphate + Floxuridine
  5-fluorodeoxyuridine:phosphate deoxy-alpha-D-ribosyltransferase, rxn11758; EC 2.4.2.4; dG'0 0.1 +/- 0.7 kcal/mol (eQuilibrator); KEGG R08230
Phosphate + Thymidine <=> Thymine + DEOXY-RIBOSE-1P
  thymidine-orthophosphate deoxyribosyltransferase, rxn27328; EC 2.4.2.4; MetaCyc THYM-PHOSPH-RXN; also called animal growth regulators, blood platelet-derived endothelial cell growth factors; blood platelet-derived endothelial cell growth factor; deoxythymidine phosphorylase; gliostatins
Thymidine + Base <=> Thymine + 2-Deoxy-D-ribosyl-base
  Nucleoside:purine(pyrimidine) deoxy-D-ribosyltransferase, rxn06247; EC 2.4.2.6; KEGG R02806; not balanced as written (CPDFORMERROR)
PPi + AMP <=> PRPP + Adenine
  AMP:diphosphate phospho-D-ribosyltransferase, rxn00139; EC 2.4.2.7, 2.4.2.8; dG'0 3.4 +/- 0.7 kcal/mol (openTECR); KEGG R00190; MetaCyc ADENPRIBOSYLTRAN-RXN; BiGG ADPT, APT1, APT2; Rhea 16609, 16610, 16611, 16612; also called AMP pyrophosphorylase; AMP-pyrophosphate phosphoribosyltransferase; AMP:pyrophosphate phosphoribosyltransferase; APRT
PRPP + 5-Amino-4-imidazolecarboxyamide => PPi + AICAR
  1-(5'-Phosphoribosyl)-5-amino-4-imidazolecarboxamide:pyrophosphate phosphoribosyltransferase, rxn03039; EC 2.4.2.7; KEGG R04378; MetaCyc RXN-14270; Rhea 31135, 31136, 31137, 31138; also called 1-(5'-Phosphoribosyl)-5-amino-4-imidazolecarboxamide:pyrophosphate; 5-amino-4-imidazolecarboxamide phosphoribosyltransferase; phosphoribosyltransferase
PPi + AICAR <=> PRPP + C04051
  adenine phosphoribosyltransferase, rxn12778; EC 2.4.2.7
PPi + AMP <=> PRPP + Adenine
  ADENPRIBOSYLTRAN-RXN.d, rxn38024; EC 2.4.2.7, 2.4.2.8; dG'0 3.4 +/- 0.7 kcal/mol (openTECR); KEGG R00190; MetaCyc ADENPRIBOSYLTRAN-RXN; BiGG ADPT, APT1, APT2; Rhea 16609, 16610, 16611, 16612; also called AMP pyrophosphorylase; AMP-pyrophosphate phosphoribosyltransferase; AMP:diphosphate phospho-D-ribosyltransferase; AMP:pyrophosphate phosphoribosyltransferase; obsolete duplicate of rxn00139
PPi + IMP <=> PRPP + HYXN
  IMP:diphosphate phospho-D-ribosyltransferase, rxn00836; EC 2.4.2.8; dG'0 7.4 +/- 0.3 kcal/mol (openTECR); KEGG R01132; MetaCyc HYPOXANPRIBOSYLTRAN-RXN; BiGG HPT1_1, HXPRT, HXPRTr; Rhea 17973, 17974, 17975, 17976; also called 6-hydroxypurine phosphoribosyltransferase; 6-mercaptopurine phosphoribosyltransferase; GMP pyrophosphorylase; GPRT
PRPP + Mercaptopurine <=> PPi + H+ + 6-Thioinosine 5'-monophosphate
  6-thioinosine 5'-monophosphate:diphosphate phospho-D-ribosyltransferase, rxn11765; EC 2.4.2.8; KEGG R08237; also called 6-thioinosine 5'-monophosphate:diphosphate; phospho-D-ribosyltransferase
PRPP + 6-Methylmercaptopurine <=> PPi + 6-Methylthioinosine-5'-monophosphate
  6-methylthiopurine 5'-monophosphate ribonucleotide:diphosphate phospho-D-ribosyltransferase, rxn11766; EC 2.4.2.8; KEGG R08238; also called 6-methylthiopurine 5'-monophosphate ribonucleotide:diphosphate; phospho-D-ribosyltransferase
PRPP + Thioguanine <=> PPi + 6-Thioguanosine monophosphate
  6-thioguanosine monophosphate:diphosphate phospho-D-ribosyltransferase, rxn11773; EC 2.4.2.8; KEGG R08245; also called 6-thioguanosine monophosphate:diphosphate; phospho-D-ribosyltransferase
PPi + IMP <=> PRPP + HYXN
  Hypoxanthine phosphoribosyltransferase, rxn32920; EC 2.4.2.8; dG'0 7.4 +/- 0.3 kcal/mol (openTECR); KEGG R01132; MetaCyc HYPOXANPRIBOSYLTRAN-RXN; BiGG HPT1_1, HXPRT, HXPRTr; Rhea 17973, 17974, 17975, 17976; also called 6-hydroxypurine phosphoribosyltransferase; 6-mercaptopurine phosphoribosyltransferase; GMP pyrophosphorylase; GPRT; obsolete duplicate of rxn00836, rxn32921, rxn32923, rxn32967, rxn32968, rxn32969
PPi + IMP <=> PRPP + HYXN
  Hypoxanthine phosphoribosyltransferase, rxn32921; EC 2.4.2.8; dG'0 7.4 +/- 0.3 kcal/mol (openTECR); KEGG R01132; MetaCyc HYPOXANPRIBOSYLTRAN-RXN; BiGG HPT1_1, HXPRT, HXPRTr; Rhea 17973, 17974, 17975, 17976; also called 6-hydroxypurine phosphoribosyltransferase; 6-mercaptopurine phosphoribosyltransferase; GMP pyrophosphorylase; GPRT; obsolete duplicate of rxn00836, rxn32920, rxn32923, rxn32967, rxn32968, rxn32969
PPi + IMP <=> PRPP + HYXN
  Hypoxanthine phosphoribosyltransferase, rxn32923; EC 2.4.2.8; dG'0 7.4 +/- 0.3 kcal/mol (openTECR); KEGG R01132; MetaCyc HYPOXANPRIBOSYLTRAN-RXN; BiGG HPT1_1, HXPRT, HXPRTr; Rhea 17973, 17974, 17975, 17976; also called 6-hydroxypurine phosphoribosyltransferase; 6-mercaptopurine phosphoribosyltransferase; GMP pyrophosphorylase; GPRT; obsolete duplicate of rxn00836, rxn32920, rxn32921, rxn32967, rxn32968, rxn32969
PPi + IMP <=> PRPP + HYXN
  Hypoxanthine phosphoribosyltransferase, rxn32967; EC 2.4.2.8; dG'0 7.4 +/- 0.3 kcal/mol (openTECR); KEGG R01132; MetaCyc HYPOXANPRIBOSYLTRAN-RXN; BiGG HPT1_1, HXPRT, HXPRTr; Rhea 17973, 17974, 17975, 17976; also called 6-hydroxypurine phosphoribosyltransferase; 6-mercaptopurine phosphoribosyltransferase; GMP pyrophosphorylase; GPRT; obsolete duplicate of rxn00836, rxn32920, rxn32921, rxn32923, rxn32968, rxn32969
PPi + IMP <=> PRPP + HYXN
  Hypoxanthine phosphoribosyltransferase, rxn32968; EC 2.4.2.8; dG'0 7.4 +/- 0.3 kcal/mol (openTECR); KEGG R01132; MetaCyc HYPOXANPRIBOSYLTRAN-RXN; BiGG HPT1_1, HXPRT, HXPRTr; Rhea 17973, 17974, 17975, 17976; also called 6-hydroxypurine phosphoribosyltransferase; 6-mercaptopurine phosphoribosyltransferase; GMP pyrophosphorylase; GPRT; obsolete duplicate of rxn00836, rxn32920, rxn32921, rxn32923, rxn32967, rxn32969
PPi + IMP <=> PRPP + HYXN
  Hypoxanthine phosphoribosyltransferase, rxn32969; EC 2.4.2.8; dG'0 7.4 +/- 0.3 kcal/mol (openTECR); KEGG R01132; MetaCyc HYPOXANPRIBOSYLTRAN-RXN; BiGG HPT1_1, HXPRT, HXPRTr; Rhea 17973, 17974, 17975, 17976; also called 6-hydroxypurine phosphoribosyltransferase; 6-mercaptopurine phosphoribosyltransferase; GMP pyrophosphorylase; GPRT; obsolete duplicate of rxn00836, rxn32920, rxn32921, rxn32923, rxn32967, rxn32968
PPi + UMP <=> Uracil + PRPP
  UMP:diphosphate phospho-alpha-D-ribosyltransferase, rxn00711; EC 2.4.2.9; KEGG R00966; MetaCyc URACIL-PRIBOSYLTRANS-RXN; BiGG FUR1, UPPRT, UPPRTr; Rhea 13017, 13018, 13019, 13020; also called UMP diphosphorylase; UMP pyrophosphorylase; UMP:pyrophosphate phosphoribosyltransferase; UPRTase
PPi + UMP <=> Uracil + PRPP
  UMP diphosphorylase, rxn29942; EC 2.4.2.9; KEGG R00966; MetaCyc URACIL-PRIBOSYLTRANS-RXN; BiGG FUR1, UPPRT, UPPRTr; Rhea 13017, 13018, 13019, 13020; also called UMP pyrophosphorylase; UMP:diphosphate phospho-alpha-D-ribosyltransferase; UMP:pyrophosphate phosphoribosyltransferase; UPRTase; obsolete duplicate of rxn00711
PPi + Orotidylic acid <=> PRPP + Orotate
  Orotidine-5'-phosphate:diphosphate phospho-alpha-D-ribosyl-transferase, rxn01362; EC 2.4.2.10; dG'0 -1.3 +/- 0.6 kcal/mol (openTECR); KEGG R01870; MetaCyc OROPRIBTRANS-RXN; BiGG ORPT, URA10, URA5; Rhea 10380, 10381, 10382, 10383; also called OPRT; OPRTase; Orotate phosphoribosyltransferase; Orotidine-5'-phosphate diphosphorylase
PRPP + 5-FU <=> PPi + 5-Fluorouridine monophosphate
  5-fluorouridine monophosphate:diphosphate phospho-alpha-D-ribosyl-transferase, rxn11759; EC 2.4.2.10; dG'0 -5.7 +/- 0.7 kcal/mol (eQuilibrator); KEGG R08231; also called 5-fluorouridine monophosphate:diphosphate; phospho-alpha-D-ribosyl-transferase
PPi + Orotidylic acid <=> PRPP + Orotate
  Orotidine-5'-phosphate pyrophosphorylase, rxn28053; EC 2.4.2.10; dG'0 -1.3 +/- 0.6 kcal/mol (openTECR); KEGG R01870; MetaCyc OROPRIBTRANS-RXN; BiGG ORPT, URA10, URA5; Rhea 10380, 10381, 10382, 10383; also called OPRT; OPRTase; Orotate phosphoribosyltransferase; Orotidine-5'-phosphate diphosphorylase; obsolete duplicate of rxn01362, rxn38243
PRPP + Orotate <=> CO2 + PPi + Uracil Monophosphate
  Orotate Phosphoribosyltransferase, rxn34029; EC 2.4.2.10, 4.1.1.23; not balanced as written (CPDFORMERROR)
PPi + Orotidylic acid <=> PRPP + Orotate
  OROPRIBTRANS-RXN.e, rxn38243; EC 2.4.2.10; dG'0 -1.3 +/- 0.6 kcal/mol (openTECR); KEGG R01870; MetaCyc OROPRIBTRANS-RXN; BiGG ORPT, URA10, URA5; Rhea 10380, 10381, 10382, 10383; also called OPRT; OPRTase; Orotate phosphoribosyltransferase; Orotidine-5'-phosphate diphosphorylase; obsolete duplicate of rxn01362, rxn28053
PPi + Nicotinate ribonucleotide <=> H+ + PRPP + Niacin
  Nicotinate D-ribonucleotide:diphosphate phosphoribosyltransferase, rxn01265; EC 2.4.2.11; dG'0 -0.2 +/- 0.0 kcal/mol (openTECR); KEGG R01724; MetaCyc NICOTINATEPRIBOSYLTRANS-RXN; BiGG NAPRT, NAPRTm, NAPRTr, NCTPPRT, NPT1_1, NPT1_2; also called NAPRTase; NAPRTase (rev); Nicotinate D-ribonucleotide:pyrophosphate phosphoribosyltransferase; Nicotinate phosphoribosyltransferase
H2O + ATP + PRPP + Niacin <=> ADP + Phosphate + PPi + Nicotinate ribonucleotide
  nicotinic acid mononucleotide pyrophosphorylase, rxn08981; EC 2.4.2.11, 6.3.4.21; dG'0 -6.8 +/- 2.1 kcal/mol (dGPredictor); KEGG R01724; MetaCyc NICOTINATEPRIBOSYLTRANS-RXN; BiGG NAMNPP; Rhea 36163, 36164, 36165, 36166; also called 5-phospho-alpha-D-ribose 1-diphosphate:nicotinate ligase (ADP, diphosphate-forming)
PPi + Nicotinate ribonucleotide <=> H+ + PRPP + Niacin
  Nicotinate phosphoribosyltransferase, rxn30169; EC 2.4.2.11; dG'0 -0.2 +/- 0.0 kcal/mol (openTECR); KEGG R01724; MetaCyc NICOTINATEPRIBOSYLTRANS-RXN; BiGG NAPRT, NAPRTm, NAPRTr, NCTPPRT, NPT1_1, NPT1_2; also called NAPRTase; NAPRTase (rev); Nicotinate D-ribonucleotide:diphosphate phosphoribosyltransferase; Nicotinate D-ribonucleotide:pyrophosphate phosphoribosyltransferase; obsolete duplicate of rxn01265, rxn31944, rxn31946
PPi + Nicotinate ribonucleotide <=> H+ + PRPP + Niacin
  Nicotinate phosphoribosyltransferase, rxn31944; EC 2.4.2.11; dG'0 -0.2 +/- 0.0 kcal/mol (openTECR); KEGG R01724; MetaCyc NICOTINATEPRIBOSYLTRANS-RXN; BiGG NAPRT, NAPRTm, NAPRTr, NCTPPRT, NPT1_1, NPT1_2; also called NAPRTase; NAPRTase (rev); Nicotinate D-ribonucleotide:diphosphate phosphoribosyltransferase; Nicotinate D-ribonucleotide:pyrophosphate phosphoribosyltransferase; obsolete duplicate of rxn01265, rxn30169, rxn31946
PPi + Nicotinate ribonucleotide <=> H+ + PRPP + Niacin
  Nicotinate phosphoribosyltransferase, rxn31946; EC 2.4.2.11; dG'0 -0.2 +/- 0.0 kcal/mol (openTECR); KEGG R01724; MetaCyc NICOTINATEPRIBOSYLTRANS-RXN; BiGG NAPRT, NAPRTm, NAPRTr, NCTPPRT, NPT1_1, NPT1_2; also called NAPRTase; NAPRTase (rev); Nicotinate D-ribonucleotide:diphosphate phosphoribosyltransferase; Nicotinate D-ribonucleotide:pyrophosphate phosphoribosyltransferase; obsolete duplicate of rxn01265, rxn30169, rxn31944
PPi + Nicotinamide ribonucleotide <=> H+ + PRPP + Nicotinamide
  nicotinamide-D-ribonucleotide:diphosphate phospho-alpha-D-ribosyltransferase, rxn00941; EC 2.4.2.12; KEGG R01271; MetaCyc 2.4.2.12-RXN; Rhea 16149, 16150, 16151, 16152; also called NMN pyrophosphorylase; NMN synthetase; Nicotinamide-nucleotide:pyrophosphate; nicotinamide mononucleotide pyrophosphorylase
H2O + L-Glutamine + PRPP => PPi + L-Glutamate + 5-Phosphoribosylamine
  5-phosphoribosylamine:diphosphate phospho-alpha-D-ribosyltransferase (glutamate-amidating), rxn00790; EC 2.4.2.14; dG'0 -15.5 +/- 0.7 kcal/mol (eQuilibrator); KEGG R01072; MetaCyc PRPPAMIDOTRANS-RXN; BiGG ADE4, GLUPRT; Rhea 14905, 14906, 14907, 14908; also called (glutamate-amidating); 5'-phosphoribosylpyrophosphate amidotransferase; 5-Phosphoribosylamine:pyrophosphate phosphoribosyltransferase; 5-phospho-beta-D-ribosylamine:diphosphate phospho-alpha-D-ribosyltransferase (glutamate-amidating)
H2O + L-Glutamine + PRPP => PPi + L-Glutamate + 5-Phosphoribosylamine
  glutamine ribosylpyrophosphate 5-phosphate amidotransferase, rxn28100; EC 2.4.2.14; dG'0 -15.5 +/- 0.7 kcal/mol (eQuilibrator); KEGG R01072; MetaCyc PRPPAMIDOTRANS-RXN; BiGG ADE4, GLUPRT; Rhea 14905, 14906, 14907, 14908; also called (glutamate-amidating); 5'-phosphoribosylpyrophosphate amidotransferase; 5-Phosphoribosylamine:pyrophosphate phosphoribosyltransferase; 5-phospho-beta-D-ribosylamine:diphosphate phospho-alpha-D-ribosyltransferase (glutamate-amidating); obsolete duplicate of rxn00790
H2O + PRPP + Glutamine => PPi + L-Glutamate + 5-Phosphoribosylamine
  Amidophosphoribosyl Transferase, rxn34051; EC 2.4.2.14
Urate + Ribose 1-phosphate => Phosphate + Urate D-ribonucleotide
  urate-ribonucleotide:orthophosphate D-ribosyltransferase, rxn01915; EC 2.4.2.16; not balanced as written (MI:H:1/O:-3/P:-1|CI:2)
Phosphate + Urate-3-ribonucleoside => Urate + Ribose 1-phosphate
  urate-3-ribonucleoside:phosphate D-ribosyltransferase, rxn06205; EC 2.4.2.16; KEGG R02646; MetaCyc URATE-RIBONUCLEOTIDE-PHOSPHORYLASE-RXN; Rhea 13909, 13910, 13911, 13912; also called UAR phosphorylase; Urate-3-ribonucleoside:orthophosphate D-ribosyltransferase; urate-D-ribonucleotide:phosphate alpha-D-ribosyltransferase; urate-ribonucleotide phosphorylase
ATP + H+ + PRPP => PPi + Phosphoribosyl-ATP
  1-(5-phospho-D-ribosyl)-ATP:diphosphate phospho-alpha-D-ribosyl-transferase, rxn00789; EC 2.4.2.17; KEGG R01071; MetaCyc ATPPHOSPHORIBOSYLTRANS-RXN; BiGG ATPPRT, ATPPRTr, HIS1; Rhea 18473, 18474, 18475, 18476; also called 1-(5-Phospho-D-ribosyl)-ATP:pyrophosphate phosphoribosyl-transferase; 1-(5-phospho-D-ribosyl)-ATP:pyrophosphate; ATP phosphoribosyltransferase; ATP phosphoribosyltransferase reversible
ATP + H+ + PRPP => PPi + Phosphoribosyl-ATP
  phosphoribosyladenosine triphosphate:pyrophosphate phosphoribosyltransferase, rxn19213; EC 2.4.2.17; KEGG R01071; MetaCyc ATPPHOSPHORIBOSYLTRANS-RXN; BiGG ATPPRT, ATPPRTr, HIS1; Rhea 18473, 18474, 18475, 18476; also called 1-(5-Phospho-D-ribosyl)-ATP:pyrophosphate phosphoribosyl-transferase; 1-(5-phospho-D-ribosyl)-ATP:diphosphate phospho-alpha-D-ribosyl-transferase; 1-(5-phospho-D-ribosyl)-ATP:pyrophosphate; ATP phosphoribosyltransferase; obsolete duplicate of rxn00789
ATP + PRPP <=> PPi + Phophoribosyl ATP
  ATP Phosphoribosyltransferase, rxn33996; EC 2.4.2.17; not balanced as written (CPDFORMERROR)
Anthranilate + PRPP => PPi + N-5-phosphoribosyl-anthranilate
  N-(5-Phospho-D-ribosyl)anthranilate:pyrophosphate phosphoribosyl-transferase, rxn00791; EC 2.4.2.18; KEGG R01073; MetaCyc PRTRANS-RXN; BiGG ANPRT, TRP4; Rhea 11768, 11769, 11770, 11771; also called Anthranilate phosphoribosyltransferase; N-(5-Phospho-D-ribosyl)anthranilate:pyrophosphate; N-(5-phospho-D-ribosyl)-anthranilate:diphosphate phospho-alpha-D-ribosyltransferase; PR transferase
Anthranilate + PRPP => PPi + N-5-phosphoribosyl-anthranilate
  Anthranilate phosphoribosyltransferase, rxn28101; EC 2.4.2.18; KEGG R01073; MetaCyc PRTRANS-RXN; BiGG ANPRT, TRP4; Rhea 11768, 11769, 11770, 11771; also called N-(5-Phospho-D-ribosyl)anthranilate:pyrophosphate; N-(5-Phospho-D-ribosyl)anthranilate:pyrophosphate phosphoribosyl-transferase; N-(5-phospho-D-ribosyl)-anthranilate:diphosphate phospho-alpha-D-ribosyltransferase; PR transferase; obsolete duplicate of rxn00791, rxn38274
PRPP + Chorismate + Glutamine => PPi + Pyruvate + L-Glutamate + H+ + N-5-phosphoribosyl-anthranilate
  Lumped Phosphoribosylanthranilate Synthesis, rxn33991; EC 2.4.2.18, 4.1.3.27
Anthranilate + PRPP => PPi + N-5-phosphoribosyl-anthranilate
  PRTRANS-RXN.e, rxn38274; EC 2.4.2.18; KEGG R01073; MetaCyc PRTRANS-RXN; BiGG ANPRT, TRP4; Rhea 11768, 11769, 11770, 11771; also called Anthranilate phosphoribosyltransferase; N-(5-Phospho-D-ribosyl)anthranilate:pyrophosphate; N-(5-Phospho-D-ribosyl)anthranilate:pyrophosphate phosphoribosyl-transferase; N-(5-phospho-D-ribosyl)-anthranilate:diphosphate phospho-alpha-D-ribosyltransferase; obsolete duplicate of rxn00791, rxn28101
CO2 + PPi + Nicotinate ribonucleotide <=> 2 H+ + PRPP + Quinolinate
  Nicotinate-nucleotide:pyrophosphate phosphoribosyltransferase (carboxylating), rxn02402; EC 2.4.2.19; KEGG R03348; MetaCyc QUINOPRIBOTRANS-RXN; BiGG NNDPR, NNDPRm, QPT1_1, QPT1_2; Rhea 12733, 12734, 12735, 12736; also called (carboxylating); NAD+ pyrophosphorylase; Nicotinate-nucleotide pyrophosphorylase [carboxylating]; Nicotinate-nucleotide:pyrophosphate phosphoribosyltransferase
CO2 + PPi + Nicotinate ribonucleotide <=> 2 H+ + PRPP + Quinolinate
  nicotinate mononucleotide pyrophosphorylase (carboxylating), rxn20663; EC 2.4.2.19; KEGG R03348; MetaCyc QUINOPRIBOTRANS-RXN; BiGG NNDPR, NNDPRm, QPT1_1, QPT1_2; Rhea 12733, 12734, 12735, 12736; also called (carboxylating); NAD+ pyrophosphorylase; Nicotinate-nucleotide pyrophosphorylase [carboxylating]; Nicotinate-nucleotide:pyrophosphate phosphoribosyltransferase; obsolete duplicate of rxn02402, rxn30194